Reaction: GTP + Rab1b-GDP <-> GDP + Rab1b-GTP (SABIO-RK)

Legionella pneumophila: enzyme, RAB1B (Q9H0U4), drrA (Q5ZSQ3). Source: Reversible phosphocholination of Rab proteins by Legionella pneumophila effector proteins (PMID 22307087).
  - Rab1b-GDP + GTP => Rab1b-GTP + GDP